Famotidine Action Pathway
Source: PathBank, through Pathway Commons. Organism: Homo sapiens.
Genes (5): ATP4A, ATP4B, CA1, CLCNKA, CLIC2
Small molecules (5): carbon dioxide; chloride; hydrogencarbonate; hydron; water
These relations were computed from reaction records, so a cited paper may support only one of the underlying steps.

Binary relations derived from the pathway's reactions:
Each of water, carbon dioxide is consumed under control of CA1 [PMID 7574487, 11101628, 11172051, 11676494, 14600151].
water is used to produce hydron; hydrogencarbonate [PMID 7011879, 7574487, 7672338, 10677517, 10938543, 11101628 and 10 more].
carbon dioxide is used to produce hydron; hydrogencarbonate [PMID 120192, 234739, 1311094, 1554744, 2111324, 2169869 and 48 more].
CA1 controls production of hydron; hydrogencarbonate [PMID 7574487, 11101628, 11172051, 11676494, 14600151].
water reacts with carbon dioxide [PMID 7011879, 7574487, 7672338, 10677517, 10938543, 11101628 and 10 more].
CLCNKA controls transport of the chemical chloride [PMID 1315307, 1321750, 1379744, 1664410, 1849271, 2155780 and 47 more].
CLIC2 controls transport of the chemical chloride.
Found in complexes with one another: ATP4A, ATP4B [PMID 14681455, 17255364, 19064992].